ULK1 (Homo sapiens): relations recorded in PhosphoSitePlus

ULK1 changes the state of ATG13 [PMID 10995454, 19211835, 19225150, 19225151, 21855797, 21983960 and 20 more]; ATG14 [PMID 19369195, 20921139, 21983960, 22617229, 23685627, 27251275 and 4 more]; PIK3C3 [PMID 20921139, 23685627, 26118643, 33531625]; RB1CC1 [PMID 10995454, 19211835, 19225150, 19225151, 23186163, 26118643 and 1 more].
ULK1 controls phosphorylation of AMBRA1 [PMID 20921139, 21712546, 23186163, 26118643]; ATG101 [PMID 26118643]; ATG13 [PMID 21855797, 21983960, 23186163, 23312004, 24275569, 24590173 and 16 more]; ATG14 [PMID 19369195, 21983960, 22617229, 27251275, 34654847, 35670018 and 2 more]; ATG16L1 [PMID 21712546, 24719451, 27251275, 28082356, 31126908]; ATG4B [PMID 18187866, 28821708]; ATG9A [PMID 18578522, 18669648, 20363803, 21983960, 22424773, 22617229 and 7 more]; BECN1 [PMID 19369195, 23186163, 23312004, 23685627, 24685158, 26118643 and 11 more]; BNIP3 [PMID 23209295, 34654847]; BNIP3L [PMID 28442745, 34654847]; CDC37 [PMID 28073914]; DENND3 [PMID 20937701, 21718402, 22115753, 22617229, 23147242, 23295650 and 8 more]; ENO1 [PMID 22115753, 22617229, 27153534]; FBP1 [PMID 27153534]; FLCN [PMID 25126726]; FLII [PMID 29898994]; FUNDC1 [PMID 20815410, 21712546, 24671035, 27757847, 36425056, 36927870]; HK1 [PMID 27153534]; MAD1L1 [PMID 31291454]; NR3C2 [PMID 24206662, 30021155]; PFKM [PMID 27153534]; PIK3C3 [PMID 26118643, 33531625]; PRKN [PMID 33827825, 35642724]; RB1CC1 [PMID 23186163, 26118643, 27251275]; RIPK1 [PMID 12887920, 15144186, 18408713, 18669648, 19362540, 21712546 and 21 more].
ULK1 controls phosphorylation of RPTOR [PMID 15302935, 16964243, 18187866, 18439900, 18452278, 18491316 and 91 more]; SDCBP [PMID 18578522, 19413330, 20071362, 21949238, 21983960, 22115753 and 10 more]; SEC16A [PMID 27203176]; SEC23A [PMID 21406692, 28486929]; SEC23B [PMID 30596474]; SESN2 [PMID 32854424]; SMCR8 [PMID 18669648, 19413330, 19690332, 20071362, 20363803, 21406692 and 10 more]; SQSTM1 [PMID 22617229, 22921120, 24275569, 24886973, 25505069, 27035970 and 34 more]; STING1 [PMID 24119841, 25636800, 26118643, 31527250, 32268090, 32351706 and 18 more]; STX17 [PMID 19413330, 19664994, 23186163, 23312004, 23749302, 24670416 and 2 more]; YAP1 [PMID 34345207].
ULK1 has its phosphorylation controlled by CHEK2 [PMID 18669648, 20363803, 21406692, 21983960, 22115753, 22322096 and 40 more]; MTOR [PMID 16964243, 18220336, 18669648, 19276368, 19351860, 19690332 and 63 more]; PBK [PMID 16964243, 18669648, 19651622, 19690332, 20071362, 20363803 and 19 more]; PRKAA1 [PMID 18220336, 18669648, 19276368, 19351860, 19690332, 20068231 and 61 more]; PRKCA [PMID 35931119]; STK38L [PMID 24719451, 27251275, 31378785, 35670107].
ULK1 has its state changed by MTOR [PMID 7540986, 16964243, 18220336, 18669648, 19211835, 19225151 and 71 more]; PRKAA1 [PMID 18220336, 18439900, 18669648, 19276368, 19351860, 19690332 and 75 more].